MNXR102313: Phenylacetaldehyde reversible transport via proton symport (periplasm)

Reaction: PMF [side 1] + 2-phenylacetaldehyde [side 1] = PMF [side 2] + 2-phenylacetaldehyde [side 2]
Mass and charge balanced. Transport between compartments.
Compounds:
- PMF (MNXM01; mnx:PMF), H, charge 1, SMILES [H+]
- 2-phenylacetaldehyde (MNXM473; chebi:16424), C8H8O, charge 0, SMILES O=CCC1=CC=CC=C1

The same reaction in each source database:
- BiGG PACALDt2rpp (Phenylacetaldehyde reversible transport via proton symport (periplasm)): H+ [cytosol] + Phenylacetaldehyde [cytosol] = H+ [periplasm] + Phenylacetaldehyde [periplasm]
- ModelSEED rxn09060 (phenylacetaldehyde reversible transport via proton symport (periplasm); PACALDt2rpp; Phenylacetaldehyde transport in via proton symport; phenylacetaldehyde reversible transport via proton symport): H+ [outside] + alpha-Tolualdehyde [outside] = H+ [inside] + alpha-Tolualdehyde [inside]
- ModelSEED rxn11408 (Phenylacetaldehyde transport in via proton symport; phenylacetaldehyde reversible transport via proton symport): H+ [outside] + alpha-Tolualdehyde [outside] = H+ [inside] + alpha-Tolualdehyde [inside]
- VMH HMR_4684: h [cytosol] + phenylacetaldehyde [cytosol] => h [mitochondrion] + phenylacetaldehyde [mitochondrion]
